Flii (MGI:MGI:1342286)
Organism: Mus musculus
Type: Gene Ontology causal activity model

Annotated activities:
- Flii acts causally upstream of or within actin cytoskeleton organization [PMID 11971982]
- Flii acts causally upstream of or within actin filament severing [PMID 11971982]
- Flii acts causally upstream of or within multicellular organism development [PMID 11971982]
- Flii has protein binding; input Lrrfip1 [PMID 19265123]
- Flii has protein binding; input Myd88 [PMID 19265123]
- Flii has protein binding; input Lrrfip2 [PMID 19265123]